Hypothetical model for the role of SbSLSP in abiotic stress tolerance
A SNARE-Like Superfamily Protein SbSLSP from the Halophyte Salicornia brachiata Confers Salt and Drought Tolerance by Maintaining Membrane Stability, K+/Na+ Ratio, and Antioxidant Machinery. Dinkar Singh, et al. Front Plant Sci. 2016;7:737. PMC4889606, F8

A hypothetical model for the role of SbSLSP in abiotic stress tolerance. The model represents the established signaling cascade under abiotic stresses. The hypothesized plausible role of SbSLSP in stress tolerance was represented by broken lines. Constitutive overexpression of SbSLSP protein may leads to increased clathrin coated vesicles mediated endocytosis leading to higher accumulation of PtsIns(4,5)P2and then PA mediated stress signaling, which increased the efficiency of transporters and cell membrane stability. The SbSLSP somehow increased the transcript expression of PLC gene which may contribute to the increased Ca2+ mediated signaling pathway. Conclusively all these pathways converge together and results in better abiotic stress tolerance in the transgenic plants. CCVs: Clathrin coated vesicles; PtsIns(4,5) P2: phosphatidyl-inositol-4,5-bisphosphate; PLC: phospholipase C; PLD: phospholipase D; PA: phosphatidic acid; InsP3: inositol-1,4,5-triphosphate; DAG: diacylglycerol; PKC: protein kinase C.
